MNXR156215: CDP-ethanolamine: diacylglycerol ethanolamine phosphotransferase (20:5(5Z,8Z,11Z,14Z,17Z)/14:0)

Reaction: 1,2-Diacyl-sn-glycerol(20:5(5Z,8Z,11Z,14Z,17Z)/14:0) + CDP-ethanolamine = Phosphatidylethanolamine(20:5(5Z,8Z,11Z,14Z,17Z)/14:0) + CMP
Not balanced or not checked.

The same reaction in each source database:
- BiGG ETHAPT_EPA_MYRS_c (CDP-ethanolamine: diacylglycerol ethanolamine phosphotransferase (20:5(5Z,8Z,11Z,14Z,17Z)/14:0)): CMP C9H12N3O8P + H+ + Phosphatidylethanolamine(20:5(5Z,8Z,11Z,14Z,17Z)/14:0) = CDPethanolamine C11H19N4O11P2 + 1,2-Diacyl-sn-glycerol(20:5(5Z,8Z,11Z,14Z,17Z)/14:0)
